TNFA Plus IL-1B Induces Opposite Regulation of Cx43 Hemichannels and Gap Junctions in Mesangial Cells through a RhoA/ROCK-Dependent Pathway
TNF-α Plus IL-1β Induces Opposite Regulation of Cx43 Hemichannels and Gap Junctions in Mesangial Cells through a RhoA/ROCK-Dependent Pathway. Claudia M. Lucero, et al. Int J Mol Sci. 2022 Sep;23(17):10097. PMC9456118, F7

Schematic showing the possible signaling pathways involved in the TNF-α/IL-1β-mediated regulation of the functional state of Cx43 HCs and GJs in mesangial cells. High TNF-α/IL-1β concentrations could promote activation of a RhoA/ROCK-dependent pathway through TNF-α/IL-1β receptors (TNF-R and IL-1R) (continuous black arrows). Once the RhoA/ROCK-dependent pathway is activated, the formation of reactive oxygen species (ROS) takes place (generating TBARS) along with NF-κB-dependent production of proinflammatory cytokines such as TNF-α and IL-1β. The activated RhoA/ROCK-dependent pathway could increase the activity of Cx43 HCs, since Fasudil or Y-27632 (ROCK blockers) inhibit this response. The resulting increase in [Ca2+]i will also activate Cx43 HCs, allowing the increase in Ca2+ influx. The latter results in the rise of [Ca2+]i and further generation of ROS. The influx of Ca2+ establishes a positive feedback loop sensitive to different compounds such as the mimetic peptides Gap19 and TAT-L2, selective Cx43 HC blockers. This increase in the cellular activity caused by TNF-α/IL-1β, where the RhoA/ROCK pathway could be involved, also reduces cell–cell communication through GJs. Of note, alterations in [Ca2+]i homeostasis mediated by Cx43 HCs or Panx1 HCs might affect diverse aspects of MC functions (e.g., morphology and proinflammatory profile). Discontinuous black arrows indicate cell responses identified in other systems, whereas straight black arrows denote responses identified in the present work. Elaborated in biorender.com.

Automatic matches of the figure's words to Homo sapiens gene names (unchecked): GJA1, HLCS, CYCS, TNF, IL1R1, IL18, TNFRSF1A, ROCK1, ROCK2, RHOA, NFKB1, IL1B
